SEMG1: pathway-derived functional interactions
Reactome functional interaction network. Organism: Homo sapiens.

- SEMG1 is functionally linked, without direction, to [same complex] CLU, EPPIN, LTF.